Organism: Escherichia coli K-12 MG1655
Source: RegulonDB 14.5
Location: 4260321-4261306, forward strand
Promoter sequences: the transcription start is the capital letter

Genes in order:
1. yjbL (b4047): uncharacterized protein YjbL
2. yjbM (b4048): DUF2713 domain-containing protein YjbM

Transcription units:
- yjbL, yjbM. Weak evidence.

Operon: yjbLM
